prunasin beta-glucosidase
KEGG ortholog K13032
Symbol: PH
EC: 3.2.1.118

[Reactions catalysed]
Prunasin + H2O <=> Mandelonitrile + D-Glucose (R02558)

[Pathways]
Cyanoamino acid metabolism (map00460)
Metabolic pathways (map01100)
Biosynthesis of secondary metabolites (map01110)

[Functional classification]
Enzymes > 3. Hydrolases > 3.2  Glycosylases > 3.2.1  Glycosidases, i.e. enzymes that hydrolyse O- and S-glycosyl compounds > 3.2.1.118  prunasin beta-glucosidase

[Cross-references]
GO: 0050224
CAZy: GH1

[References]
Zhou J et al. Investigation of the microheterogeneity and aglycone specificity-conferring residues of black cherry prunasin hydrolases. Plant Physiol 129:1252-64 (2002) doi:10.1104/pp.010863
